MNXR157725: Galactolipid galactosyltransferase(18:1(9Z)/16:3(6Z,9Z,12Z))

Reaction: 1,2-Diacyl-sn-glycerol(14:0/16:0) (MNXM1091498) + Digalactosyl-diacylglycerol(18:1(9Z)/16:3(6Z,9Z,12Z)) (MNXM1092842) = 1,2-Diacyl-3-O-galactosyl-sn-glycerol(14:0/16:0) (MNXM1093362) + 1,2-Diacyl-3-O-galactosyl-sn-glycerol(18:1(9Z)/16:3(6Z,9Z,12Z)) (MNXM1093375)
Not balanced or not checked.
Compounds:
- 1,2-Diacyl-sn-glycerol(14:0/16:0) (MNXM1091498; biggM:12dgr140160)
- Digalactosyl-diacylglycerol(18:1(9Z)/16:3(6Z,9Z,12Z)) (MNXM1092842; biggM:dgdg1819Z163n4)
- 1,2-Diacyl-3-O-galactosyl-sn-glycerol(14:0/16:0) (MNXM1093362; biggM:mgdg140160)
- 1,2-Diacyl-3-O-galactosyl-sn-glycerol(18:1(9Z)/16:3(6Z,9Z,12Z)) (MNXM1093375; biggM:mgdg1819Z163n4)

The same reaction in each source database:
- BiGG GGGT_OLE_HDTE_1_h (Galactolipid galactosyltransferase(18:1(9Z)/16:3(6Z,9Z,12Z))): 1,2-Diacyl-sn-glycerol(14:0/16:0) + Digalactosyl-diacylglycerol(18:1(9Z)/16:3(6Z,9Z,12Z)) = 1,2-Diacyl-3-O-galactosyl-sn-glycerol(14:0/16:0) + 1,2-Diacyl-3-O-galactosyl-sn-glycerol(18:1(9Z)/16:3(6Z,9Z,12Z))
